NLRP3 inflammasome
Type: complex
Organism: Homo sapiens
Identifier: SIGNOR-C225
Members: CASP1, NLRP3, PYCARD

Curated causal relations that act on it:
1. 3a (ORF3a protein, Severe acute respiratory syndrome-related coronavirus) up-regulates the activity of NLRP3 inflammasome (complex) (indirect).
  Evidence (PMID 30761102; Homo sapiens, HeLa cell): We found that the ion channel activity of SARS-CoV 3a protein is essential for activation of the NLRP3 inflammasome. In addition, both K+ efflux and mitochondrial ROS production are required for SARS-CoV 3a-mediated IL-1β secretion. In the case of SARS-CoV, the viroporin E forms forms Ca2+-permeable ion channels and activates the NLRP3 inflammasome.the 3a protein of SARS-CoV has the ability to induce the NLRP3 inflammasome activation by multiple mechanisms.
2. E (Envelope small membrane protein, Severe acute respiratory syndrome-related coronavirus) up-regulates the activity of NLRP3 inflammasome (complex) (indirect).
  Evidence (PMID 32133002; Homo sapiens): Viroporins are small, highly hydrophobic proteins derived from viruses, which interact with membranes to modify the host cell's permeability to ions or other small molecules. Several viroporins are observed to localize to the Golgi apparatus and other cytoplasmic structures during viral infection.Examples include 2B proteins from EMCV, poliovirus, enterovirus 71 (EV71), and human rhinoviruses (HRV), the envelope (E) protein of severe acute respiratory syndrome coronavirus (SARS-CoV), as well as influenza virus M2 protein. These viroporins activate the NLRP3 inflammasome by inducing different ionic fluxes.N protein from SARS-CoV, cause the flux of calcium from intracellular storages to the cytosol, which is indispensable for NLRP3 activation
3. PAMPs (stimulus) up-regulates the activity of NLRP3 inflammasome (complex) (indirect).
  Evidence (PMID 16037825): Among these sensors, members of the evolutionary conserved NLRs, together with AIM2 and pyrin, can assemble into a multimeric protein complex that is called the inflammasome (see poster).  An inflammasome assembles in response to a diverse range of pathogen-associated or danger-associated molecular patterns (PAMPs or DAMPs). The inflammasome platform leads to activation of caspase-1 through proximity-induced self-cleavage
4. 8b (ORF8b protein, Severe acute respiratory syndrome-related coronavirus) up-regulates the activity of NLRP3 inflammasome (complex) by binding.
  Evidence (PMID 31231549; Homo sapiens): We found that ORF8b triggers robust NLRP3 inflammasome activation and IL-1β release. NLRP3 activation was accompanied by direct binding of ORF8b to the LRR domain of NLRP3.
5. EIF2AK2 (Interferon-induced, double-stranded RNA-activated protein kinase) up-regulates the activity of NLRP3 inflammasome (complex) by binding.
  Evidence (PMID 22801494; Homo sapiens, HEK-293 cell): Here we identify a role for double-stranded RNA-dependent protein kinase (PKR, also known as EIF2AK2) in inflammasome activation. PKR physically interacts with several inflammasome components, including NOD-like receptor (NLR) family pyrin domain-containing 3 (NLRP3), NLRP1, NLR family CARD domain-containing protein 4 (NLRC4), absent in melanoma 2 (AIM2), and broadly regulates inflammasome activation.
6. NfKb-p65/p50 (complex: NFKB1, RELA) increases the expression of NLRP3 inflammasome (complex) by transcriptional regulation (indirect).
  Evidence (PMID 28531279; Homo sapiens): The activation of NLRP3 inflammasomes in macrophages requires two stimuli. The first signal, called priming, is provided by an inflammatory stimulus such as TLRs and TNF-α receptor (TNFR) that leads to NF-κB-mediated NLRP3 expression and post-translational modifications of NLRP3
7. CASP1 (Caspase-1) is a component of NLRP3 inflammasome (complex).
  Evidence (PMID 30288079): Canonical inflammasomes form activation platforms for caspase-1. Their assembly depends on some dedicated cytosolic PRRs from the nucleotide-binding domain leucin-rich repeat (NLR) family including NLR and pyrin domain containing receptor 1 (NLRP1), NLRP3, and NLR and caspase recruitment domain containing receptor 4 (NLRC4); the AIM2-like receptors (ALR) family including absent in melanoma 2 (AIM2); or the tripartite motif (TRIM) family including pyrin.
8. NLRP3 (NACHT, LRR and PYD domains-containing protein 3) is a component of NLRP3 inflammasome (complex).
  Evidence (PMID 30288079): Canonical inflammasomes form activation platforms for caspase-1. Their assembly depends on some dedicated cytosolic PRRs from the nucleotide-binding domain leucin-rich repeat (NLR) family including NLR and pyrin domain containing receptor 1 (NLRP1), NLRP3, and NLR and caspase recruitment domain containing receptor 4 (NLRC4); the AIM2-like receptors (ALR) family including absent in melanoma 2 (AIM2); or the tripartite motif (TRIM) family including pyrin.
9. PYCARD (Apoptosis-associated speck-like protein containing a CARD) is a component of NLRP3 inflammasome (complex).
  Evidence (PMID 30288079): Canonical inflammasomes form activation platforms for caspase-1. Their assembly depends on some dedicated cytosolic PRRs from the nucleotide-binding domain leucin-rich repeat (NLR) family including NLR and pyrin domain containing receptor 1 (NLRP1), NLRP3, and NLR and caspase recruitment domain containing receptor 4 (NLRC4); the AIM2-like receptors (ALR) family including absent in melanoma 2 (AIM2); or the tripartite motif (TRIM) family including pyrin.